MNXR133255: phosphoenolpyruvate--protein phosphotransferase

Reaction: compound 0039890 (MNXM163667) + Protein N-phosphohistidine (MNXM730390) = (Z)-3-Chloro-phosphoenolpyruvate (MNXM165393) + Protein histidine (MNXM3704)
Not balanced or not checked.
Compounds:
- compound 0039890 (MNXM163667; envipathM:650babc9-9d68-4b73-9332-11972ca26f7b/compound/cbbbe1e4-3eb3-4547-82a2-3c870a4d337e), C3H2ClO3, charge -1, SMILES O=C([O-])C(=O)CCl
- Protein N-phosphohistidine (MNXM730390; sabiorkM:1370), C7H9N4O5P*2, charge 0, SMILES [*]NC(=O)C(CC1=CN=CN1P(=O)(O)O)NC([*])=O
- (Z)-3-Chloro-phosphoenolpyruvate (MNXM165393; sabiorkM:21236)
- Protein histidine (MNXM3704; keggC:C00615), C7H8N4O2*2, charge 0, SMILES [*]NC(=O)[C@H](CC1=CNC=N1)NC([*])=O
EC numbers: 2.7.3.9 (phosphoenolpyruvate--protein phosphotransferase)

The same reaction in each source database:
- SABIO-RK 7180: Protein histidine + (Z)-3-Chloro-phosphoenolpyruvate = Protein N-phosphohistidine + 3-Chloropyruvate
